maculosin
Mus musculus, Comparative Toxicogenomics Database, MeSH C085319

Interactions in context:
- maculosin inhibits the reaction [Diethylnitrosamine results in decreased expression of BAX protein] (PMID 34726822)
- maculosin inhibits the reaction [Diethylnitrosamine results in increased expression of BCL2 protein] (PMID 34726822)
- maculosin inhibits the reaction [Diethylnitrosamine results in decreased expression of CASP3 mRNA] (PMID 34726822)
- maculosin inhibits the reaction [Diethylnitrosamine results in decreased expression of CASP3 protein] (PMID 34726822)
- maculosin inhibits the reaction [Diethylnitrosamine results in decreased activity of CAT protein] (PMID 34726822)
- maculosin inhibits the reaction [Diethylnitrosamine results in decreased activity of GSR protein] (PMID 34726822)
- maculosin inhibits the reaction [Diethylnitrosamine results in increased expression of PIK3R1 protein modified form] (PMID 34726822)
- maculosin inhibits the reaction [Diethylnitrosamine results in decreased expression of PTEN protein] (PMID 34726822)
- maculosin inhibits the reaction [Diethylnitrosamine results in decreased expression of TRP53 mRNA] (PMID 34726822)
- maculosin inhibits the reaction [Diethylnitrosamine results in decreased expression of TRP53 protein] (PMID 34726822)

Effects on cell and tissue processes:
- maculosin inhibits the reaction [Diethylnitrosamine results in increased activation of protein kinase B activity], in Liver (PMID 34726822)
- maculosin inhibits the reaction [Diethylnitrosamine results in increased negative regulation of glutathione peroxidase activity], in Liver (PMID 34726822)
- maculosin inhibits the reaction [Diethylnitrosamine results in increased negative regulation of superoxide dismutase activity], in Liver (PMID 34726822)
